MNXR187446: reaction in the MetaNetX namespace

Reaction: N(4)-(alpha-D-Man-(1->3)-[alpha-D-Man-(1->3)-[alpha-D-Man-(1->6)]-alpha-D-Man-(1->6)]-beta-D-Man-(1->4)-beta-D-GlcNAc-(1->4)-beta-D-GlcNAc)-L-Asn residue (MNXM698) + beta-D-mannose (MNXM731842) = N(4)-(alpha-D-Man-(1->3)-[alpha-D-Man-(1->2)-alpha-D-Man-(1->3)-[alpha-D-Man-(1->6)]-alpha-D-Man-(1->6)]-beta-D-Man-(1->4)-beta-D-GlcNAc-(1->4)-beta-D-GlcNAc)-L-Asn residue (MNXM742296) + H2O (WATER)
Mass and charge balanced.
Compounds:
- N(4)-(alpha-D-Man-(1->3)-[alpha-D-Man-(1->3)-[alpha-D-Man-(1->6)]-alpha-D-Man-(1->6)]-beta-D-Man-(1->4)-beta-D-GlcNAc-(1->4)-beta-D-GlcNAc)-L-Asn residue (MNXM698; chebi:59087), C50H82N4O37*2, charge 0, SMILES [*]N[C@@H](CC(=O)N[C@@H]1O[C@H](CO)[C@@H](O[C@@H]2O[C@H](CO)[C@@H](O[C@@H]3O[C@H](CO[C@H]4O[C@H](CO[C@H]5O[C@H](CO)[C@@H](O)[C@H](O)[C@@H]5O)[C@@H](O)[C@H](O[C@H]5O[C@H](CO)[C@@H](O)[C@H](O)[C@@H]5O)[C@@H]4O)[C@@H](O)[C@H](O[C@H]4O[C@H](CO)[C@@H](O)[C@H](O)[C@@H]4O)[C@@H]3O)[C@H](O)[C@H]2NC(C)=O)[C@H](O)[C@H]1NC(C)=O)C([*])=O
- beta-D-mannose (MNXM731842; chebi:28563), C6H12O6, charge 0, SMILES OC[C@H]1O[C@@H](O)[C@@H](O)[C@@H](O)[C@@H]1O
- N(4)-(alpha-D-Man-(1->3)-[alpha-D-Man-(1->2)-alpha-D-Man-(1->3)-[alpha-D-Man-(1->6)]-alpha-D-Man-(1->6)]-beta-D-Man-(1->4)-beta-D-GlcNAc-(1->4)-beta-D-GlcNAc)-L-Asn residue (MNXM742296; chebi:139498), C56H92N4O42*2, charge 0, SMILES [*]N[C@@H](CC(=O)N[C@@H]1O[C@H](CO)[C@@H](O[C@@H]2O[C@H](CO)[C@@H](O[C@@H]3O[C@H](CO[C@H]4O[C@H](CO[C@H]5O[C@H](CO)[C@@H](O)[C@H](O)[C@@H]5O)[C@@H](O)[C@H](O[C@H]5O[C@H](CO)[C@@H](O)[C@H](O)[C@@H]5O[C@H]5O[C@H](CO)[C@@H](O)[C@H](O)[C@@H]5O)[C@@H]4O)[C@@H](O)[C@H](O[C@H]4O[C@H](CO)[C@@H](O)[C@H](O)[C@@H]4O)[C@@H]3O)[C@H](O)[C@H]2NC(C)=O)[C@H](O)[C@H]1NC(C)=O)C([*])=O
- H2O (WATER; mnx:WATER), H2O, charge 0, SMILES [H]O[H]

The same reaction in each source database:
- MetaCyc RXN-18921: Man6(GlcNAc)2-[protein] (isomer 6A1,2B2) + H2O => Man5(GlcNAc)2-[protein] (isomer 5A1,2) + beta-D-mannopyranose
- ModelSEED rxn47446: H2O + Man6-GlcNAc2-protein-A12B2 = beta-D-Mannose + Mannosyl5-N-Glycans
